Network: Integrin alphaLbeta2 signaling
KEGG network element N01975, Homo sapiens
Type: Reference

Definition
ICAM -> ITGAL+ITGB2 -> (Adaptor,FAK,Src)

Steps
1. ICAM (ICAM1, ICAM2, ICAM3, ICAM4) activates ITGAL+ITGB2.
2. ITGAL+ITGB2 activates (Adaptor,FAK,Src) ((((FLNA, FLNB), (TLN1, TLN2), (ACTN4, ACTN1), PXN, VCL, (FERMT1, FERMT2, FERMT3), (PARVA, PARVB, PARVG), (LIMS1, LIMS2)), PTK2, SRC)).

Genes
ICAM1; intercellular adhesion molecule 1 (GeneID 3383)
ICAM2; intercellular adhesion molecule 2 (GeneID 3384)
ICAM3; intercellular adhesion molecule 3 (GeneID 3385)
ICAM4; intercellular adhesion molecule 4 (Landsteiner-Wiener blood group) (GeneID 3386)
ITGAL; integrin subunit alpha L (GeneID 3683)
ITGB2; integrin subunit beta 2 (GeneID 3689)
FLNA; filamin A (GeneID 2316)
FLNB; filamin B (GeneID 2317)
TLN1; talin 1 (GeneID 7094)
TLN2; talin 2 (GeneID 83660)
ACTN4; actinin alpha 4 (GeneID 81)
ACTN1; actinin alpha 1 (GeneID 87)
PXN; paxillin (GeneID 5829)
VCL; vinculin (GeneID 7414)
FERMT1; FERM domain containing kindlin 1 (GeneID 55612)
FERMT2; FERM domain containing kindlin 2 (GeneID 10979)
FERMT3; FERM domain containing kindlin 3 (GeneID 83706)
PARVA; parvin alpha (GeneID 55742)
PARVB; parvin beta (GeneID 29780)
PARVG; parvin gamma (GeneID 64098)
LIMS1; LIM zinc finger domain containing 1 (GeneID 3987)
LIMS2; LIM zinc finger domain containing 2 (GeneID 55679)
PTK2; protein tyrosine kinase 2 (GeneID 5747)
SRC; SRC proto-oncogene, non-receptor tyrosine kinase (GeneID 6714)

Network maps
Integrin signaling (nt06548)

Pathways
Integrin signaling (hsa04518)

References
Goodman SL and Picard M. Integrins as therapeutic targets. Trends Pharmacol Sci 33:405-12 (2012) doi:10.1016/j.tips.2012.04.002
Takada Y et al. The integrins. Genome Biol 8:215 (2007) doi:10.1186/gb-2007-8-5-215
Pang X et al. Targeting integrin pathways: mechanisms and advances in therapy. Signal Transduct Target Ther 8:1 (2023) doi:10.1038/s41392-022-01259-6
